Regulon: NiaR regulon
Species: Lactobacillus sakei subsp. sakei 23K
Database: RegPrecise 3
Biological process: NAD biosynthesis
Effector: Niacin
Regulator family: NiaR
Regulator locus tag: LSA1530
Regulog: NiaR - Lactobacillaceae
Regulator type: Transcription factor
Regulation mode: repressor
Size: 1 genes in 1 operons
Method: comparative genomics reconstruction; positions are relative to the first gene's start codon

Regulated operons:
Operon niaP
  Site: TTAAGGTGTGTTGACACCTGTA at -76 (score 5.9)
  niaP (LSA1529): Niacin transporter NiaP
